wzxC, putative colanic acid exporter (Escherichia coli K-12)
============================================================

Lipid-related gene in the LIPID MAPS Proteome Database (LMP007642). Gene ID 946581. UniProt P77377.

Synonyms: ECK2040; JW2031; wzx
Summary: Wzx is an uncharacterized member of the Polysaccharide Transporter (PST) family . [More information is available at EcoCyc: G7097].
Pathway: Bacterial outer membrane biogenesis; lipopolysaccharide biosynthesis.
Similarity: Belongs to the polysaccharide synthase family. {ECO:0000305}.
Subcellular Location: Cell inner membrane; Multi-pass membrane protein.
GO process: lipopolysaccharide biosynthetic process (IEA)
GO component: integral component of membrane (IEA); plasma membrane (IEA)
Domains: Polysacc_synth